# Maltitol (NF)
KEGG drug D04845

Properties
Formula: C12H24O11
Exact mass: 344.1319
Mol weight: 344.31

Efficacy
Sweetener

Cross-references
CAS: 585-88-6
PubChem: 47206626
LigandBox: D04845
NIKKAJI: J60.868H
